Reaction: NADH + H+ + 17alpha,21-Dihydroxy-5beta-pregnane-3,11,20-trione <-> NAD+ + Tetrahydrocortisone (SABIO-RK)

Comamonas testosteroni: 3alpha-hydroxysteroid dehydrogenase (B-specific) (EC 1.1.1.50), hsdA (P80702). Source: 3Alpha-hydroxysteroid dehydrogenase from Pseudomonas testosteroni: kinetic properties with NAD and its thionicotinamide analogue (PMID 234846).
  - NAD+ + Tetrahydrocortisone => NADH + 17alpha,21-Dihydroxy-5beta-pregnane-3,11,20-trione + H+; rate law Ordered Bi Bi; pH 9.5, 25 °C; concentration(NAD+) 0.00017 M, concentration(Tetrahydrocortisone) 0 to 3.5e-05 M, Km(Tetrahydrocortisone) 5.56e-05 M
Mesocricetus auratus: 3alpha-hydroxysteroid dehydrogenase (A-specific) (EC 1.1.1.213). Source: Demonstration of 3 alpha(17 beta)-hydroxysteroid dehydrogenase distinct from 3 alpha-hydroxysteroid dehydrogenase in hamster liver (PMID 2317205).
  - 17alpha,21-Dihydroxy-5beta-pregnane-3,11,20-trione + NADH + H+ => NAD+ + Tetrahydrocortisone; tissue liver; rate law Michaelis-Menten; pH 7.5, 25 °C; kcat 0.03333 s^-1, concentration(17alpha,21-Dihydroxy-5beta-pregnane-3,11,20-trione) 1e-05 M, concentration(NADH) 0.0002 M